Galactose metabolism in Vibrio cholerae serotype O1 (strain ATCC 39315 / El Tor Inaba N16961)

Class: Carbohydrate metabolism

Member: Galactokinase, gene galK (VC_1595), UniProt Q9KRP1, EC 2.7.1.6
  alpha-D-galactose + ATP = alpha-D-galactose 1-phosphate + ADP + H(+) [RHEA:13553]
  Location: Cytoplasm
  Evidence for the pathway: by sequence model
